Investigation of MDMA Inhibitory Effect on CytochromeP450 3A4 in Isolated Perfused Rat Liver Model Using Tramadol
Investigation of MDMA Inhibitory Effect on CytochromeP450 3A4 in Isolated Perfused Rat Liver Model Using Tramadol. Behjat Sheikholeslami, et al. Adv Pharm Bull. 2021 Jun;11(3):530-536. PMC8421619, F1

Ecstasy is metabolized in the liver by different members of the cytochrome P450 family. MDMA is mainly O-demethylenated to 3, 4-dihydroxymethamphetamine (HHMA) by CYP2D6, and a lesser extent by CYP1A2 and CYP3A4. HHMA is then O-methylated to 4-hydroxy-3-methoxymethamphetamine (HMMA).- N-demethylation is also catalyzed mainly by CYP3A4 and CYP2B6, which results in producing the active metabolite, 3, 4-methylendioxyamphetamine (MDA)., The MDMA metabolic pathway is illustrated in .

Candidate Homo sapiens genes, from OCR of the figure and alias matching: COMT, CYP2B6, CYP2D6, CYP3A4
